Complex: CD44-ERBB2-GRB2-VAV2 complex
Species: Homo sapiens
Database: CORUM
Description: CD44-VAV2 interaction with the GRB2- ERBB2 (p185HER2) complex plays an important role in promoting hyaluronan-dependent Rac1 activation and Ras signaling leading to the concomitant stimulation of human ovarian tumor cell migration and growth.
Synonyms: CD44-p185HER2-GRB2-VAV2 complex
Functions: Ras protein signal transduction; cell growth; cell migration
Cell line: SK-OV-3 human ovarian carcinoma cell line
Purification: coimmunoprecipitation
Reference: PMID 11606575

Subunits (4):
- ERBB2 (erb-b2 receptor tyrosine kinase 2): Receptor tyrosine-protein kinase erbB-2
- GRB2 (growth factor receptor bound protein 2): Growth factor receptor-bound protein 2
- CD44 (CD44 molecule (IN blood group)): CD44 antigen
- VAV2 (vav guanine nucleotide exchange factor 2): Guanine nucleotide exchange factor VAV2
